MIR6879 (Homo sapiens): relations recorded in Comparative Toxicogenomics Database

MIR6879 is affected by bisphenol A [PMID 36828454]; decabromodiphenyl ether [PMID 34166751].